Causal activity model. Organism: Mus musculus.

1. activity of Gusb [mutant phenotype: PMID 31974587]
   is causally upstream of or within step 2 (multicellular organism growth) [mutant phenotype: PMID 31974587]

2. multicellular organism growth
   dwarf phenotype

3. activity of Gusb [mutant phenotype: PMID 31974587]
   is causally upstream of or within homeostasis of number of cells [mutant phenotype: PMID 31974587]

4. activity of Gusb [mutant phenotype: PMID 31974587]
   is causally upstream of or within step 5 (response to peptide hormone) [mutant phenotype: PMID 31974587]

5. response to peptide hormone
   C-Type Natriuretic Peptide

6. activity of Gusb [mutant phenotype: PMID 31974587]
   is causally upstream of or within ossification [mutant phenotype: PMID 31974587]

7. activity of Gusb [mutant phenotype: PMID 31974587]
   is causally upstream of or within skeletal system development [mutant phenotype: PMID 31974587]

8. activity of Gusb [mutant phenotype: PMID 31974587]
   is causally upstream of or within chondrocyte hypertrophy [mutant phenotype: PMID 31974587]

9. activity of Gusb [mutant phenotype: PMID 31974587]
   is causally upstream of or within cell population proliferation [mutant phenotype: PMID 31974587]

10. activity of Gusb [mutant phenotype: PMID 31974587]
   is causally upstream of or within bone resorption [mutant phenotype: PMID 31974587]

11. activity of Gusb [mutant phenotype: PMID 31974587]
   is causally upstream of or within articular cartilage development [mutant phenotype: PMID 31974587]

12. activity of Gusb [mutant phenotype: PMID 31974587]
   is causally upstream of or within growth plate cartilage development [mutant phenotype: PMID 31974587]

13. beta-glucuronidase activity, enabled by Gusb [direct assay: PMID 31974587]

Gene products: Gusb

Model: Gusb mouse PMID:31974587